NNMT (Homo sapiens): relations recorded in Comparative Toxicogenomics Database
This database curates links between chemicals and genes. Its gene-to-gene pairs are inferred by rule, often only because both genes are linked to the same chemical, so the cited papers may not show a direct effect.

NNMT catalyses a step that precedes the step catalysed by ABCC1 [PMID 17272743, 19053318, 31909875]; GSTA1 [PMID 8886613, 9084911, 15946636, 31909875]; GSTA2 [PMID 9084911, 9877184, 15946636, 31909875]; GSTA4 [PMID 14727915, 31909875]; GSTM1 [PMID 6095330, 7826396, 8886613, 9084911, 9545290, 10973735 and 1 more]; GSTM2 [PMID 8924604, 10858281, 31909875]; GSTM3 [PMID 9545290, 31909875]; GSTP1 [PMID 7826396, 8886613, 9877184, 31909875]; GSTT1 [PMID 14727918, 31909875]; GSTZ1 [PMID 1846734, 31909875]; MPO [PMID 31909875].
NNMT changes the state of ABCC1 [PMID 15579473, 15628876, 31909875]; AKR1B1 [PMID 11306073, 31909875]; ALB [PMID 23791970, 31909875]; AR [PMID 28478275, 31909875]; AS3MT [PMID 22955273, 25349987, 31909875]; ATF4 [PMID 24515801, 31909875]; BID [PMID 16219905, 31909875]; CASP3 [PMID 12140745, 18594523, 24036456, 31909875]; CASP7 [PMID 24515801, 31909875]; CASP8 [PMID 24515801, 31909875]; CCL2 [PMID 10919993, 31909875]; CCL5 [PMID 10919993, 31909875]; CXCL8 [PMID 10919993, 20457211, 31909875]; CYP3A4 [PMID 18206979, 31909875]; GAPDH [PMID 21827172, 31909875]; GSTA1 [PMID 12147362, 31909875]; GSTA3 [PMID 15454730, 15595823, 31909875]; GSTM1 [PMID 22085405, 31909875]; GSTZ1 [PMID 9396740, 11327815, 12852784, 15173170, 31909875]; HRAS [PMID 9345283, 31909875]; IFNG [PMID 17079650, 18214930, 31909875]; IL10 [PMID 18214930, 31909875]; IL13 [PMID 17079650, 18214930, 31909875]; IL4 [PMID 18214930, 31909875]; IL6 [PMID 17079650, 31909875].
NNMT changes the state of MMP2 [PMID 15147517, 31909875]; MMP9 [PMID 15147517, 17015178, 31909875]; NFKB1 [PMID 17640567, 31909875]; PARP1 [PMID 14660655, 16112521, 24036456, 24515801, 26887594, 31909875]; PTK2 [PMID 12140745, 14660655, 17640567, 18594523, 21300145, 31909875]; RELA [PMID 17640567, 31909875]; SIRT1 [PMID 31909875]; SOD1 [PMID 31162603, 31909875]; TNF [PMID 17079650, 31909875]; TP53 [PMID 12807757, 31909875].
NNMT controls consumption of chelidonine [PMID 31909875]; ethanol [PMID 31909875].
NNMT controls production of glutathione [PMID 31909875]; glutathione disulfide [PMID 31909875].
NNMT has its expression controlled by ESR2 [PMID 14699072]; NOG [PMID 27188386]; TGFB1 [PMID 30165855].
NNMT is affected by (+)-catechin [PMID 24763279]; (-)-epigallocatechin 3-gallate [PMID 22079256]; 17beta-estradiol [PMID 18191855, 30165855, 32145629]; 17beta-hydroxy-17-methylestra-4,9,11-trien-3-one [PMID 17010675]; 17beta-hydroxy-5alpha-androstan-3-one [PMID 29581250]; 2,2',4,4'-Tetrabromodiphenyl ether [PMID 31675489]; Bisphenol B [PMID 34186270]; Copper [PMID 20971185]; Dasatinib [PMID 20579391]; Heliotrine [PMID 26100227]; N(alpha)-methyl-L-tryptophan [PMID 31054353]; Senkirkine [PMID 26100227]; aflatoxin B1 [PMID 27153756]; atorvastatin [PMID 33073877]; benzatropine [PMID 34122009]; benzo[a]pyrene [PMID 19770486, 21964900, 27901495, 35870112]; benzo[a]pyrene diol epoxide I [PMID 20382639]; bis(2-ethylhexyl) phthalate [PMID 31163220]; bisphenol A [PMID 31675489, 34186270]; chromium(6+) [PMID 30690063]; clozapine [PMID 34122009]; cobalt dichloride [PMID 19320972, 19376846]; cyclosporin A [PMID 25562108, 27989131]; diuron [PMID 24172598]; dorsomorphin [PMID 27188386].
NNMT is affected by doxorubicin [PMID 29803840]; entinostat [PMID 27188386]; gemcitabine [PMID 17039268]; ivermectin [PMID 32959892]; nickel atom [PMID 25583101]; paracetamol [PMID 21420995, 26497421]; phenobarbital [PMID 19159669]; phenylmercury acetate [PMID 26272509, 27188386]; potassium chromate [PMID 22079256, 22714537]; potassium dichromate [PMID 18332044]; pravastatin [PMID 33073877]; pyrrolizidine alkaloid [PMID 26100227]; senecionine [PMID 26100227]; sodium arsenite [PMID 33939924, 34032870]; succimer [PMID 26378955]; tamoxifen [PMID 14699072, 17555576, 20937368]; testosterone enanthate [PMID 17440010]; triclosan [PMID 30510588]; valproic acid [PMID 23179753, 25716160, 27188386, 28001369, 29154799].
NNMT is in a complex with CAPRIN1.